Regulon: L21_leader regulon
Species: Clostridium leptum DSM 753
Database: RegPrecise 3
Biological process: Ribosome biogenesis
Regulator family: RF00559
Regulog: L21_leader - Clostridiaceae
Regulator type: RNA regulatory element
Size: 3 genes in 1 operons
Method: comparative genomics reconstruction; positions are relative to the first gene's start codon

Regulated operons:
- rplU-ysxB-rpmA. Element: ATCATTGATAAGCCG... at -88 (score 24.3). Genes: rplU (CLOLEP_02654): LSU ribosomal protein L21p; ysxB (CLOLEP_02655): FIG139598: Potential ribosomal protein; rpmA (CLOLEP_02656): LSU ribosomal protein L27p.
